Organism: Homo sapiens

Regulation collected from pathway and interaction resources:
AR (Androgen receptor) regulates transcription of [this gene product] [HTRIdb; PMID 20610535]
E2F4 (Transcription factor E2F4) regulates transcription of [this gene product] [HTRIdb, PAZAR, ReMap, DoRothEA confidence B; PMID 17531812]
FOXP3 (Forkhead box protein P3) regulates transcription of [this gene product] [HTRIdb; PMID 20554955]

Intercellular roles and location: intracellular

Target: FAM111A
Identifier: Q96PZ2
Protein name: Serine protease FAM111A